GSK2879552
organism not stated, Comparative Toxicogenomics Database, MeSH C000602008

GSK2879552 results in decreased activity of protein:
- KDM1A (PMID 31207107)
